Organism: Homo sapiens

Regulation collected from pathway and interaction resources:
AR (Androgen receptor) regulates transcription of [this gene product] [HTRIdb; PMID 20610535]
CTCF (Transcriptional repressor CTCF) induces transcription of [this gene product] [DoRothEA-A, ORegAnno, PAZAR, DoRothEA confidence A; PMID 22951020]
E2F4 (Transcription factor E2F4) regulates transcription of [this gene product] [HTRIdb; PMID 17531812]

Intercellular roles and location: intracellular, transmembrane

Target: GALNT6
Identifier: Q8NCL4
Protein name: Polypeptide N-acetylgalactosaminyltransferase 6